beta-carotene:acceptor oxidoreductase/methyltranferase (phi-ring forming)
KEGG reaction R07857

## Equation
beta-Carotene + 2 Acceptor <=> beta-Isorenieratene + 2 Reduced acceptor

## Compounds
* Acceptor (C00028)
* Reduced acceptor (C00030)
* beta-Carotene (C02094, C40H56)
* beta-Isorenieratene (C16340, C40H52)

## Substrate-product pairs
* beta-Carotene / beta-Isorenieratene (RC01965)

## Pathways
* Carotenoid biosynthesis (map00906)

## Enzymes
* carotenoid phi-ring synthase (EC 1.3.99.39)

## Orthologs
* carotenoid phi-ring synthase / carotenoid chi-ring synthase (crtU, cruE, K09879)
